NADH-ubiquinone oxidoreductase chain 5 (gene ND5, UniProt B1NZY8, BMDBP00343)

Organism: Bos taurus
Type: enzyme
General function: Energy production and conversion
Specific function: Core subunit of the mitochondrial membrane respiratory chain NADH dehydrogenase (Complex I) that is believed to belong to the minimal assembly required for catalysis. Complex I functions in the transfer of electrons from NADH to the respiratory chain. The immediate electron acceptor for the enzyme is believed to be ubiquinone.

Associated metabolites
NAD; Ubiquinol; QH2; NADH; Ubiquinone; Ubiquinol-6